hsa-miR-3150a-5p
Homo sapiens, miRTarBase

Content: experimentally tested microRNA to target interactions; genes are those of the organism named

Weak evidence from HITS-CLIP, PMID 19536157 (3):
KIAA1586, TMEM131L, GMDS

Weak evidence from HITS-CLIP, PMID 23313552 (2):
NIP7, SESTD1

Weak evidence from HITS-CLIP, PMID 23824327 (6):
BCL2L15, EXO5, RBM8A, SLC35G1, TMEM181, ZNF507

Weak evidence from HITS-CLIP, PMID 27418678 (1):
MIEF1

Weak evidence from PAR-CLIP, PMID 20371350 (3):
- ZNF146 (zinc finger protein 146)
- RREB1 (ras responsive element binding protein 1)
- TET3 (tet methylcytosine dioxygenase 3)

Weak evidence from PAR-CLIP, PMID 21572407 (2):
- TNFRSF11A (TNF receptor superfamily member 11a)
- RAB5B (RAB5B, member RAS oncogene family)

Weak evidence from PAR-CLIP, PMID 22012620 (2):
MON1B, LSAMP

Weak evidence from PAR-CLIP, PMID 23446348 (1):
HOXC11

Weak evidence from PAR-CLIP, PMID 23592263 (4):
RFX2 PIM3 TSR1 STX16

Weak evidence from PAR-CLIP, PMID 26701625 (1):
MYO18A

Weak evidence from PAR-CLIP, PMID 27292025 (2):
- CFAP97D1 (CFAP97 domain containing 1)
- PROSER3 (proline and serine rich 3)
